MNXR155813: DHPS2 2

Reaction: diphosphate (MNXM11) + 7,8-dihydropteroate (MNXM722728) = 4-aminobenzoate (MNXM421) + 6-hydroxymethyl-7,8-dihydropterin (MNXM728662)
Not balanced or not checked.
Compounds:
- diphosphate (MNXM11; chebi:33019), HO7P2, charge -3, SMILES [H]OP(=O)([O-])OP(=O)([O-])[O-]
- 7,8-dihydropteroate (MNXM722728; chebi:17839), C14H13N6O3, charge -1, SMILES NC1=NC2=C(N=C(CNC3=CC=C(C(=O)[O-])C=C3)CN2)C(=O)N1
- 4-aminobenzoate (MNXM421; chebi:17836), C7H6NO2, charge -1, SMILES NC1=CC=C(C(=O)[O-])C=C1
- 6-hydroxymethyl-7,8-dihydropterin (MNXM728662; chebi:44841), C7H9N5O2, charge 0, SMILES NC1=NC2=C(N=C(CO)CN2)C(=O)N1

The same reaction in each source database:
- BiGG DHPS2_2 (DHPS2 2): Dihydropteroate + Diphosphate = 4-Aminobenzoate + 6-hydroxymethyl dihydropterin
